Reaction: O-[S-(3R)-hydroxy-(5Z)-dodecenoylpantetheine-4'-phosphoryl]-L-serine residue (MNXM10765) + H(+) (MNXM1) = Trans-D3-cis-D5-dodecenoyl-ACPs (MNXM728014) + H2O (WATER)
Mass and charge balanced.
Compounds:
- O-[S-(3R)-hydroxy-(5Z)-dodecenoylpantetheine-4'-phosphoryl]-L-serine residue (MNXM10765; chebi:138411), C26H45N3O10PS*2, charge -1, SMILES [*]N[C@@H](COP(=O)([O-])OCC(C)(C)[C@@H](O)C(=O)NCCC(=O)NCCSC(=O)C[C@H](O)C/C=C\CCCCCC)C([*])=O
- H(+) (MNXM1; mnx:PROTON), H, charge 1, SMILES [H+]
- Trans-D3-cis-D5-dodecenoyl-ACPs (MNXM728014; seedM:cpd28275), C26H44N3O9PS*2, charge 0, SMILES [*][NH2+][C@@H](COP(=O)([O-])OCC(C)(C)[C@@H](O)C(=O)NCCC(=O)NCCSC(=O)/C=C/C/C=C\CCCCCC)C([*])=O
- H2O (WATER; mnx:WATER), H2O, charge 0, SMILES [H]O[H]

The same reaction in each source database:
- ModelSEED: a 3-hydroxy cis delta5-dodecenoyl-[acp] = H2O + H+ + Trans-D3-cis-D5-dodecenoyl-ACPs

Names: RXN0-2144.c; 3-hydroxyacyl-[acyl-carrier-protein] dehydratase
EC numbers: 4.2.1.59 (3-hydroxyacyl-[acyl-carrier-protein] dehydratase)
Source identifiers: ModelSEED rxn26007
MetaNetX MNXR177632
